Organism: Saccharomyces cerevisiae S288C
EC: 1.1.1.34
Specific function: One of 2 isozymes that catalyze the conversion of HMG-CoA to mevalonate. It is the rate-limiting enzyme of the sterol biosynthesis pathway. Involved in ergosterol biosynthesis.
Domains: HMG-CoA_red (PF00368), HPIH (PF13323), Sterol-sensing (PF12349)

## Pathways
(R)-mevalonate biosynthesis; Biosynthesis of secondary metabolites (map01110); Terpenoid backbone biosynthesis (map00900)

## Associated metabolites
HMG-CoA

## Gene Ontology
Biological process: ergosterol biosynthetic process; coenzyme A metabolic process; sterol biosynthetic process; isoprenoid biosynthetic process
Cellular component: nuclear envelope; nuclear periphery; proteasome complex; integral to membrane; endoplasmic reticulum membrane; endoplasmic reticulum; peroxisomal membrane
Molecular function: hydroxymethylglutaryl-CoA reductase activity; hydroxymethylglutaryl-CoA reductase (NADPH) activity

## References
PMID 24374639, PMID 14562106, PMID 9169871, PMID 16847258, PMID 17330950, PMID 18407956, PMID 3065625, PMID 17322287, PMID 3526336, PMID 8744950, PMID 14562095

Protein: 3-hydroxy-3-methylglutaryl-coenzyme A reductase 2 (gene HMG2, UniProt P12684, HMDBP13613); also called HMG-CoA reductase 2